# Bismuth
KEGG compound C15471

## Properties
* Formula: Bi
* Exact mass: 208.9804
* Mol weight: 208.98

## Cross-references
* CAS: 7440-69-9
* PubChem: 47204989
* ChEBI: 30421
* J-GLOBAL: J1.854F
